Reaction: O2 + Reduced rubredoxin + o-Xylene <-> H2O + Oxidized rubredoxin + 2-Methylbenzyl alcohol (SABIO-RK)